Candidate Homo sapiens genes, from OCR of the figure and alias matching: VEGFA, EGFR, DLL4

Caption: EphB4 resistance mechanisms towards antiangiogenic treatment in glioma. EphrinB2 expression in tumors is reduced after antiangiogenic treatment, arbitrated by means of elevated levels of hypoxia-inducible factor (HIF-1α) and zinc finger E-box-binding homeobox 2 (ZEB2) []. Among other effects, this pathway enhances tumor invasiveness. In forward signaling, EphB4 controls the activation of the EGF receptor via the Wnt/beta-catenin signaling pathway. The EGF receptor phosphorylates phosphoinositide phospholipase C-gamma-1 (PLC-γ1), which was found to drive gene expression changes in Sunitinib resistant glioma []. PLC-γ1 phosphorylation increases tumor invasiveness in other tumor entities. In the endothe-lium, antiangiogenic therapy blocks VEGFR–EphrinB2 dimerization and Delta-Like Canonical Notch Ligand 4 (DLL4) activa-tion []. EphB4 is progressively expressed in Bevacizumab resistant blood vessels and regulates DLL4/Notch proportions via cerebral cavernous malformation 3 (CCM3) [,]. Endothelial EphB4 overexpression forms large, treatment insensitive vessels expressing increased amounts of TIE2 and ANG1 and decreased amounts of ANG2 []. Additionally, it protects cells from apoptosis possibly through the PI3K-AKT-ERK pathway [].
Paper: EphrinB2–EphB4 Signaling in Neurooncological Disease. Andras Piffko, et al. Int J Mol Sci. 2022 Feb;23(3):1679. PMC8836162, F4
Pathway figure: EphrinB2–EphB4 Signaling in Neurooncological Disease
